Reaction: octanoyl-CoA + NADH + acetyl-CoA = C10:1 fatty acyl-coa, derived from C18:1 + CoA + NAD(+) + H2O
Not balanced or not checked.

The same reaction in each source database:
- BiGG: Acetyl-CoA + H+ + Nicotinamide adenine dinucleotide - reduced + Octanoyl-CoA (n-C8:0CoA) = Coenzyme A + H2O H2O + Nicotinamide adenine dinucleotide + C10:1 fatty acyl-coa, derived from C18:1

Names: Beta oxidation fatty acid

Source identifiers: BiGG FAOXC101_3Em
MetaNetX MNXR99264
